A biosynthetic gene cluster
Organism: Xanthobacter autotrophicus Py2 (NCBI taxon 78245)
Biosynthetic class: terpene
Locus: AF408848.1
Annotation: completeness unknown, quality questionable.

Genes, in cluster order
- crtY (AAL01999.1): lycopene cyclase. predicted role: biosynthetic; domains Lycopene_cycl
- crtI (AAL02000.1): phytoene dehydrogenase. predicted role: biosynthetic, additional
- crtB (AAL02001.1): phytoene synthase. predicted role: biosynthetic; domains phytoene_synt

References: PMID 12189420

This cluster makes zeaxanthin (MIBiG BGC0000656).

Compounds
- zeaxanthin: C40H56O2, 568.4280 Da; SMILES CC1=C(C(C[C@@H](C1)O)(C)C)/C=C/C(=C/C=C/C(=C/C=C/C=C(/C=C/C=C(/C=C/C2=C(C[C@H](CC2(C)C)O)C)\C)\C)/C)/C; bioactivity: antioxidant; database ids pubchem:5280899